chlorpyrifos-methyl
Gallus gallus, Comparative Toxicogenomics Database, MeSH C007031

Interactions in context:
- chlorpyrifos-methyl binds to and results in increased activity of AR protein (PMID 33049310)
- chlorpyrifos-methyl binds to and results in increased activity of ESR1 protein (PMID 33049310)
